Pathway figure: Mechanistic model depicting the factor association of DDB2 and XPC with ATR and ATM, influencing the DDR pathway in response to UV damage
Paper: NER Initiation Factors, DDB2 and XPC, Regulate UV Radiation Response by Recruiting ATR and ATM Kinases to DNA Damage Sites. Alo Ray, et al. DNA Repair (Amst). ;12(4):273-283. PMC4174315, F7
Automatic matches of the figure's words to Homo sapiens gene names (unchecked): ATM, ATR, XPA

Caption: A mechanistic model depicting the factor association of DDB2 and XPC with ATR and ATM, influencing the DDR pathway in response to UV damage.
